EC 1.3.1.3: Delta(4)-3-oxosteroid 5beta-reductase

Other names: 3-oxo-Delta(4)-steroid 5beta-reductase; 5beta-reductase; androstenedione 5beta-reductase; cholestenone 5beta-reductase; cortisone 5beta-reductase; cortisone beta-reductase; cortisone Delta(4)-5beta-reductase; Delta(4)-3-ketosteroid 5beta-reductase; Delta(4)-5beta-reductase; Delta(4)-hydrogenase; steroid 5beta-reductase; testosterone 5beta-reductase
Class: Oxidoreductases (EC 1.-.-.-) > Acting on the CH-CH group of donors (EC 1.3.-.-) > With NAD(+) or NADP(+) as acceptor (EC 1.3.1.-)
Reaction catalysed:
- a 3-oxo-5beta-steroid + NADP(+) = a 3-oxo-Delta(4)-steroid + NADPH + H(+)
Rhea reactions: 5beta-cholestan-3-one + NADP(+) = cholest-4-en-3-one + NADPH + H(+) (RHEA:11524); 4,5beta-dihydrocortisone + NADP(+) = cortisone + NADPH + H(+) (RHEA:14037); 5beta-dihydrotestosterone + NADP(+) = testosterone + NADPH + H(+) (RHEA:46636); a 3-oxo-5beta-steroid + NADP(+) = a 3-oxo-Delta(4)-steroid + NADPH + H(+) (RHEA:54412)
Comments:
- The enzyme from human efficiently catalyzes the reduction of progesterone, androstenedione, 17alpha-hydroxyprogesterone and testosterone to 5beta-reduced metabolites; it can also act on aldosterone, corticosterone and cortisol, but to a lesser extent.
- The bile acid intermediates 7alpha,12alpha-dihydroxy-4-cholesten-3-one and 7alpha-hydroxy-4-cholesten-3-one can also act as substrates.

Swiss-Prot proteins (6 in 6 organisms):
- Arabidopsis thaliana (Mouse-ear cress): VEP1 (Q9STX2)
- Digitalis lanata (Grecian foxglove): Q6PQJ9
- Homo sapiens (Human): AKR1D1 (P51857)
- Mus musculus (Mouse): Akr1d1 (Q8VCX1)
- Oryctolagus cuniculus (Rabbit): AKR1D1 (Q9TV64)
- Rattus norvegicus (Rat): Akr1d1 (P31210)
